Organism: Homo sapiens

Regulation collected from pathway and interaction resources:
1. CD300LB (CMRF35-like molecule 7) acts on [this gene product] [Cellinker, Wojtowicz2020; PMID 32822567]
2. FCAR (Immunoglobulin alpha Fc receptor) acts on [this gene product] [Cellinker, Wojtowicz2020; PMID 32822567]
3. LILRB2 (Leukocyte immunoglobulin-like receptor subfamily B member 2) acts on [this gene product] [Cellinker, Wojtowicz2020; PMID 32822567]
4. SIGLEC15 (Sialic acid-binding Ig-like lectin 15) acts on [this gene product] [Cellinker, Wojtowicz2020; PMID 32822567]
5. SIGLEC5 (Sialic acid-binding Ig-like lectin 5) acts on [this gene product] [Cellinker, Wojtowicz2020; PMID 32822567]
6. SIGLEC8 (Sialic acid-binding Ig-like lectin 8) acts on [this gene product] [Cellinker, Wojtowicz2020; PMID 32822567]

Intercellular roles and location: adhesion, cell adhesion, cell surface, intracellular, plasma membrane, plasma membrane transmembrane, receptor, transmembrane, transmembrane predicted

Target: SIGLEC14
Identifier: Q08ET2
Protein name: Sialic acid-binding Ig-like lectin 14